7-hydroxyflavanone
Rattus norvegicus, Comparative Toxicogenomics Database, MeSH C059353

7-hydroxyflavanone binds to protein:
- Afp (PMID 23013281)
